CTBP1 (Homo sapiens): relations recorded in Comparative Toxicogenomics Database
This database curates links between chemicals and genes. Its gene-to-gene pairs are inferred by rule, often only because both genes are linked to the same chemical, so the cited papers may not show a direct effect.

CTBP1 has its expression controlled by FGF2 [PMID 37664457].
CTBP1 has its state changed by ABCC1 [PMID 12018890, 23052202, 26598702]; AQP9 [PMID 15336539, 16968895, 19100828, 23563754, 25953102, 26598702]; CSF3 [PMID 22940758, 26598702]; DEK [PMID 18184656, 28558019]; SLC2A1 [PMID 17064664, 26598702].
CTBP1 is affected by 17beta-estradiol [PMID 17404688, 31646340]; 17beta-hydroxy-5alpha-androstan-3-one [PMID 29581250]; 2-methylcholine [PMID 21179406]; 4,4'-sulfonyldiphenol [PMID 31601247]; Arsenic [PMID 25304211]; Arsenic Trioxide [PMID 26598702]; CGP 52608 [PMID 28238834]; Cuprizon [PMID 34122009]; Mercury [PMID 16823088]; Nor-9-carboxy-delta9-THC [PMID 30521419]; Selenium [PMID 19244175]; Vitamin E [PMID 19244175]; acrolein [PMID 32699268, 32845096]; alpha-pinene [PMID 32699268]; arsenite(3-) [PMID 31646340]; benzatropine [PMID 34122009]; benzo[a]pyrene [PMID 27901495]; benzo[a]pyrene diol epoxide I [PMID 19150397]; bisphenol A [PMID 18007998, 37567409]; bucladesine [PMID 18184656]; cadmium atom [PMID 23369406, 31646340, 35301059]; cisplatin [PMID 20705681]; clozapine [PMID 34122009]; cobalt dichloride [PMID 19320972]; copper(II) sulfate [PMID 19549813].
CTBP1 is affected by coumestrol [PMID 19167446]; formaldehyde [PMID 22723965]; fulvestrant [PMID 31646340]; ionomycin [PMID 15477007]; ivermectin [PMID 32959892]; niclosamide [PMID 22576131]; ozone [PMID 32699268, 32845096, 35430440]; paclitaxel [PMID 20705681]; paracetamol [PMID 21420995]; perfluorohexanesulfonic acid [PMID 25812627]; perfluorononanoic acid [PMID 25812627]; perfluorooctane-1-sulfonic acid [PMID 25812627]; perfluorooctanoic acid [PMID 25812627]; phorbol 13-acetate 12-myristate [PMID 15477007]; progesterone [PMID 17404688]; pyrrolidine dithiocarbamate [PMID 15477007]; pyruvic acid [PMID 18184656]; trichostatin A [PMID 28542535]; valproic acid [PMID 23179753, 29154799]; volatile organic compound [PMID 32699268].
CTBP1 is in a complex with CTBP2 [PMID 12700765, 16287852]; CYP17A1; KAT2A; NR5A1; RORA.